EC 2.1.2.9: methionyl-tRNA formyltransferase (BRENDA) (part 3 of 3)
Reaction: 10-formyltetrahydrofolate + L-methionyl-tRNAfMet = tetrahydrofolate + N-formylmethionyl-tRNAfMet

Protein in Enterococcus faecalis R / ATCC 8043: studied in [Samuel 1974]
Natural substrates and products in Enterococcus faecalis R / ATCC 8043: 10-formyltetrahydrofolate + L-methionyl-tRNAfMet + H2O -> tetrahydrofolate + N-formylmethionyl-tRNAfMet (involved in initiation of protein biosynthesis) [Samuel 1974]
Substrates and products in Enterococcus faecalis R / ATCC 8043: 10-formyltetrahydrofolate + L-methionyl-tRNAfMet + H2O -> tetrahydrofolate + N-formylmethionyl-tRNAfMet (10-formyltetrahydropteroyltriglutamate or 10-formyltetrahydrofolate can also act as donor) [Samuel 1974]; 10-formyltetrahydrofolate + L-methionyl-tRNAfMet + H2O -> tetrahydrofolate + N-formylmethionyl-tRNAfMet (specificity is restricted to methionyl-tRNAfMet) [Samuel 1974]; no formylation of methionyl-tRNAmMet [Samuel 1974]; ATP plus L-methionine and either tRNAmMet or tRNAfMet cannot replace methionyl-tRNAfMet [Samuel 1974]

Protein in Escherichia coli DH5-alphaF: strain DH5AlphaF' [Ramesh 1997]
Natural substrates and products in Escherichia coli DH5-alphaF: 10-formyltetrahydrofolate + L-methionyl-tRNAfMet + H2O -> tetrahydrofolate + N-formylmethionyl-tRNAfMet (involved in initiation of protein biosynthesis) [Ramesh 1997]
Substrates and products in Escherichia coli DH5-alphaF: 10-formyltetrahydrofolate + L-methionyl-tRNAfMet + H2O -> tetrahydrofolate + N-formylmethionyl-tRNAfMet (recognition mechanism of methionyl-tRNAfMet) [Ramesh 1997]; 10-formyltetrahydrofolate + L-methionyl-tRNAfMet + H2O -> tetrahydrofolate + N-formylmethionyl-tRNAfMet (important role of a 16-amino acid insertion loop in enzyme for tRNA recognition) [Ramesh 1997]; mutant tRNAs as poor substrates [Ramesh 1997]; enzyme structure [Ramesh 1997]

Protein in Escherichia coli XL1-Blue: fmt (P23882) [Gite 2000]
Substrates and products in Escherichia coli XL1-Blue: 10-formyltetrahydrofolate + L-methionyl-tRNAfMet + H2O -> tetrahydrofolate + N-formylmethionyl-tRNAfMet (role of the linker region between N- and C-terminal domain) [Gite 2000]; 10-formyltetrahydrofolate + L-methionyl-tRNAfMet + H2O -> tetrahydrofolate + N-formylmethionyl-tRNAfMet (specificity determinants at the end of the acceptor stem of tRNAfMet) [Gite 2000]; 10-formyltetrahydrofolate + L-methionyl-tRNAfMet + H2O -> tetrahydrofolate + N-formylmethionyl-tRNAfMet (C-terminal region is very important for enzyme activity: basic amino acids contribute mostly toward the nonspecific binding and orientation of the tRNA 3'-end toward the catalytic site) [Gite 2000]; no formylation of methionyl-tRNAmMet [Gite 2000]; enzyme structure [Gite 2000]

Protein in Escherichia coli B / ATCC 11303: studied in [Dickerman 1967]
Substrates and products in Escherichia coli B / ATCC 11303: 10-formyltetrahydrofolate + L-methionyl-tRNAfMet + H2O -> tetrahydrofolate + N-formylmethionyl-tRNAfMet (formylates methionyl-tRNAfMet from E. coli) [Dickerman 1967]; 10-formyltetrahydrofolate + L-methionyl-tRNAMet <=> tetrahydrofolate + N-formylmethionyl-tRNAMet [Dickerman 1967]; no formylation of deacylated heterogenous or deacylated partially purified methionyl-tRNA [Dickerman 1967]; no formyl group donor: 5,10-methenyltetrahydrofolate [Dickerman 1967]

Protein in Euglena gracilis Z: studied in [Crosti 1977]
Natural substrates and products in Euglena gracilis Z: 10-formyltetrahydrofolate + L-methionyl-tRNAfMet + H2O -> tetrahydrofolate + N-formylmethionyl-tRNAfMet (involved in initiation of protein synthesis in chloroplasts, other mechanism than in cytoplasm of eukaryotes) [Crosti 1977]
Substrates and products in Euglena gracilis Z: 10-formyltetrahydrofolate + L-methionyl-tRNAfMet + H2O -> tetrahydrofolate + N-formylmethionyl-tRNAfMet (formylates methionyl-tRNAfMet from Euglena gracilis or yeast) [Crosti 1977]; 10-formyltetrahydrofolate + L-methionyl-tRNAfMet + H2O -> tetrahydrofolate + N-formylmethionyl-tRNAfMet (formylates methionyl-tRNAfMet from E. coli) [Crosti 1977]; 10-formyltetrahydrofolate + L-methionyl-tRNAfMet + H2O -> tetrahydrofolate + N-formylmethionyl-tRNAfMet (high specificity for initiator tRNAMet, strong positive cooperativity for Met-tRNAfMet and N10-formyltetrahydrofolate) [Crosti 1977]

Protein in Escherichia coli A19: studied in [Samuel 1974]
Natural substrates and products in Escherichia coli A19: 10-formyltetrahydrofolate + L-methionyl-tRNAfMet + H2O -> tetrahydrofolate + N-formylmethionyl-tRNAfMet (involved in initiation of protein biosynthesis) [Samuel 1974]
Substrates and products in Escherichia coli A19: 10-formyltetrahydrofolate + L-methionyl-tRNAfMet + H2O -> tetrahydrofolate + N-formylmethionyl-tRNAfMet (specificity is restricted to methionyl-tRNAfMet) [Samuel 1974]; no formylation of methionyl-tRNAmMet [Samuel 1974]; ATP plus L-methionine and either tRNAmMet or tRNAfMet cannot replace methionyl-tRNAfMet [Samuel 1974]

Protein in Saccharomyces cerevisiae D243-2B-R1: studied in [Halbreich 1971]
Natural substrates and products in Saccharomyces cerevisiae D243-2B-R1: mitochondrial protein synthesis [Halbreich 1971]
Substrates and products in Saccharomyces cerevisiae D243-2B-R1: formylates mitochondrial methionyl-tRNAfMet from yeast, low-level activity with yeast cytoplasmic and E. coli tRNA [Halbreich 1971]

Protein in Rickettsia prowazekii / Thermus thermophilus: studied in [Newton 1999a]
Cloning in Rickettsia prowazekii / Thermus thermophilus: fmt gene encoding enzyme is cloned [Newton 1999a]

Protein in Trypanosoma brucei: studied in [Charriere 2005]
Natural substrates and products in Trypanosoma brucei: 10-formyltetrahydrofolate + L-methionyl-tRNAfMet + H2O -> tetrahydrofolate + N-formylmethionyl-tRNAfMet (formylation of the methionyl-tRNA-fMet is essential for in vitro binding of imported formylated elongator-type tRNA(Met)) [Charriere 2005]

Protein in Salmonella enterica: studied in [Nilsson 2006]
Natural substrates and products in Salmonella enterica: resistance mutations are identified in the fmt gene encoding the enzyme methionyl-tRNA formyltransferase. In the absence of antibiotic, these resistance mutations confer a fitness cost that is manifested as a reduced growth rate in laboratory medium and in mice [Nilsson 2006]

Protein in Toxoplasma gondii RH: possesses a single gene coding for each FMT and peptide deformylase, PDF, respectively [Pino 2010]
Natural substrates and products in Toxoplasma gondii RH: 10-formyltetrahydrofolate + L-methionyl-tRNAfMet -> tetrahydrofolate + N-formylmethionyl-tRNAfMet [Pino 2010]

Protein in Staphylococcus aureus WCUH29: hospital-acquired methicillin-resistant strain [Lewandowski 2013]
Natural substrates and products in Staphylococcus aureus WCUH29: 10-formyltetrahydrofolate + L-methionyl-tRNAfMet -> tetrahydrofolate + N-formylmethionyl-tRNAfMet [Lewandowski 2013]

References:
[Dickerman 1967] Dickerman, H.W.; Steers, E.; Redfield, B.G.; Weissbach, H. Methionyl soluble ribonucleic acid transformylase. I. Purification and partial characterization (1967), J. Biol. Chem., 242, 1522-1525.
[Crosti 1977] Crosti, P.; Gambini, A.; Lucchini, G.; Bianchetti, R. Eukaryotic N10-formyl-H4folate:methionyl-tRNAf transformylase. Some properties of the Euglena gracilis enzyme (1977), Biochim. Biophys. Acta, 477, 356-370.
[Samuel 1974] Samuel, C.E.; Rabinowitz, J.C. Initiation of protein synthesis by folate-sufficient and folate-deficient Streptococcus faecalis R: Partial purification and properties of methionyl-transfer ribonucleic acid synthetase and methionyl-transfer ribonucleic acid formyltransferase (1974), J. Bacteriol., 118, 21-31.
[Halbreich 1971] Halbreich, A.; Rabinowitz, M. Isolation of Saccharomyces cerevisiae mitochondrial formyltetrahydrofolic acid:methionyl-tRNA transformylase and the hybridization of mitochondrial fMet-tRNA with mitochondrial DNA (1971), Proc. Natl. Acad. Sci. USA, 68, 294-298.
[Ramesh 1997] Ramesh, V.; Gite, S.; Li, Y.; RajBhandary, U.L. Suppressor mutations in Escherichia coli methionyl-tRNA formyltransferase: Role of a 16-amino acid insertion module in initiator tRNA recognition (1997), Proc. Natl. Acad. Sci. USA, 94, 13524-13529.
[Gite 2000] Gite, S.; Li, Y.; Ramesh, V.; RajBhandary, U.L. Escherichia coli methionyl-tRNA formyltransferase: Role of amino acids conserved in the linker region and in the C-terminal domain on the specific recognition of the initiator tRNA (2000), Biochemistry, 39, 2218-2226.
[Newton 1999a] Newton, D.T.; Mangroo, D. Mapping the active site of the Haemophilus influenzae methionyl-tRNA formyltransferase: Residues important for catalysis and tRNA binding (1999), Biochem. J., 339, 63-69.
[Charriere 2005] Charriere, F.; Tan, T.H.; Schneider, A. Mitochondrial initiation factor 2 of Trypanosoma brucei binds imported formylated elongator-type tRNA(Met) (2005), J. Biol. Chem., 280, 15659-15665.
[Nilsson 2006] Nilsson, A.I.; Zorzet, A.; Kanth, A.; Dahlstroem, S.; Berg, O.G.; Andersson, D.I. Reducing the fitness cost of antibiotic resistance by amplification of initiator tRNA genes (2006), Proc. Natl. Acad. Sci. USA, 103, 6976-6981.
[Pino 2010] Pino, P.; Aeby, E.; Foth, B.J.; Sheiner, L.; Soldati, T.; Schneider, A.; Soldati-Favre, D. Mitochondrial translation in absence of local tRNA aminoacylation and methionyl tRNA Met formylation in Apicomplexa (2010), Mol. Microbiol., 76, 706-718.
[Lewandowski 2013] Lewandowski, T.; Huang, J.; Fan, F.; Rogers, S.; Gentry, D.; Holland, R.; Demarsh, P.; Aubart, K.; Zalacain, M. Staphylococcus aureus formyl-methionyl transferase mutants demonstrate reduced virulence factor production and pathogenicity (2013), Antimicrob. Agents Chemother., 57, 2929-2936.